Operon: glyQ to glyS operon
Species: Bacillus subtilis 168
Database: SubtiWiki

Genes in order:
1. glyQ (BSU_25270): glycyl-tRNA synthetase (alpha subunit)
2. glyS (BSU_25260): glycyl-tRNA synthetase (beta subunit)

Anti-termination: T-box
